Pathway figure: Chromatin accessibility is associated with the changed expression of miRNAs that target members of the Hippo pathway during myoblast differentiation
Paper: Chromatin accessibility is associated with the changed expression of miRNAs that target members of the Hippo pathway during myoblast differentiation. Huanhuan Zhou, et al. Cell Death Dis. 2020 Feb;11(2):148. PMC7039994, F4
Candidate Homo sapiens genes, from OCR of the figure and alias matching: WNT4, FZD4, NF2, FRMD6, WWC1, RASSF1, DVL2, SAV1, CSNK1D, PPP2CA, PPP2R2A, STK4, PPP2R2D, MOB1B, LATS1, GSK3B, PPP2CB, YWHAB, PPP1CC, APC2, AXIN1, TCF7, YAP1, SNAI2, TEAD1, TEAD2, WWTR1, MYOG

Caption: Orange red and light red indicate upregulation on day 4 compared with day 0 (orange red, log2FC > 1; light red, 0 < log2FC < 1), whereas blue and light blue indicate downregulation over this same period (blue, log2FC < −1; light blue, −1 < log2FC < 0).
